An enzyme

[Reaction]
  S-adenosyl-L-methionine + [cytochrome c]-methionine = S-adenosyl-L-homocysteine + [cytochrome c]-S-methyl-methionine

[Reactions in KEGG]
  S-Adenosyl-L-methionine + [Cytochrome c] methionine <=> S-Adenosyl-L-homocysteine + [Cytochrome c] S-methylmethionine (R04717)

[Substrates]
  S-adenosyl-L-methionine; [cytochrome c] methionine

[Products]
  S-adenosyl-L-homocysteine; [cytochrome c]-S-methyl-methionine

This enzyme is [cytochrome-c]-methionine S-methyltransferase.
EC 2.1.1.123
Class: Transferases > Transferring one-carbon groups > Methyltransferases
Systematic name: S-adenosyl-L-methionine:[cytochrome c]-methionine S-methyltransferase

[Comment]
  The enzyme from Euglena gracilis methylates Met-65 of horse heart cytochrome c.

[History]
  EC 2.1.1.123 created 1999

[References]
  Farooqui JZ et al. Purification and characterization of enzymes from Euglena gracilis that methylate methionine and arginine residues of cytochrome c. J Biol Chem 260:537-45 (1985) PMID:2981218
